Metabolic pathways (SABIO-RK pathway) (part 8 of 16)

1239. H2O + dTDP <-> Phosphate + dTMP
   8-oxo-dGTP diphosphatase (EC 3.6.1.55): Escherichia coli mutT (P08337)
   cofactors: Mg2+
1240. H2O + Phytoceramide <-> Fatty acid + Phytosphingosine
1241. dTDP-3-amino-2,3,6-trideoxy-C-methyl-D-erythro-hexopyranos-4-ulose <-> dTDP-L-4-oxovancosamine
1242. S-Adenosyl-L-methionine + Aklanonic acid <-> H+ + S-Adenosyl-L-homocysteine + Aklanonic acid methyl ester
1243. O2 + trans-2,3-Dihydroxycinnamate <-> 2-Hydroxy-6-ketononatrienedioate
   3-carboxyethylcatechol 2,3-dioxygenase (EC 1.13.11.16): Cupriavidus necator; Escherichia coli
1244. S-Adenosyl-L-methionine + Genistein <-> S-Adenosyl-L-homocysteine + Biochanin A
1245. Pyruvate + Taurine <-> L-Alanine + Sulfoacetaldehyde
   taurine---pyruvate aminotransferase (EC 2.6.1.77): Bilophila wadsworthia tpa (Q9APM5)
1246. Pyruvate + 2-Oxobutyrate <-> CO2 + (S)-2-Aceto-2-hydroxybutanoate
   acetolactate synthase (EC 2.2.1.6): Escherichia coli ilvM (P0ADG1), ilvG (P0DP90)
1247. Pyruvate + L-Serine <-> L-Alanine + 3-Hydroxypyruvate
   serine---pyruvate transaminase (EC 2.6.1.51): Arabidopsis thaliana AGT1 (Q56YA5); Canis familiaris; Felis silvestris catus AGXT (P41689); Mus musculus Agxt (O35423); Rattus norvegicus Agxt (P09139)
   cofactors: Pyridoxal phosphate
1248. Pyruvate + ATP + H2O <-> Phosphoenolpyruvate + Phosphate + AMP
   pyruvate kinase (EC 2.7.1.40): Oncorhynchus mykiss PK (Q98TA0)
   pyruvate, water dikinase (EC 2.7.9.2): Escherichia coli ppsA (P23538); Pyrococcus furiosus ppsA (P42850)
   cofactors: Mg2+; Mn2+
1249. Pyruvate + ATP <-> Phosphoenolpyruvate + ADP
   pyruvate kinase (EC 2.7.1.40): Amycolatopsis methanolica A0A076MW80; Arabidopsis thaliana PKP3 (Q93Z53), PKP2 (Q9FLW9), PKP1 (Q9LIK0); Bos taurus PKM (B3IVN4), PKLR (Q1JPG7); Brassica napus; Canis familiaris; Chlamydia trachomatis pyk (B0B7Q0); Columba livia; Coprinopsis lagopus; Corynebacterium glutamicum pyk (Q46078); Cupriavidus necator; Escherichia coli pykF (P0AD61); Homo sapiens PKM (P14618), PKLR (P30613); Lactococcus lactis subsp. cremoris pyk (A2RKA3); Lactococcus lactis subsp. lactis pyk (Q07637); Mucor rouxii; Mus musculus Pkm (P52480), Pklr (P53657); Mustela vison; Oryctolagus cuniculus PKM (P11974); Plasmodium falciparum; Rattus norvegicus Pklr (B1WBN9), Pkm (P11980), Pklr (P12928); Ricinus communis Q43117; Saccharomyces cerevisiae CDC19 (P00549), PCK1 (P10963), PYK2 (P52489); Saccharomyces pastorianus; Schistosoma mansoni; Spinacia oleracea; Streptococcus mutans; Streptococcus sanguis; Synechococcus elongatus; Toxoplasma gondii; Trachemys scripta; Trichomonas vaginalis TVAG_015950 (A2DP65), TVAG_373720 (A2FQR3); Trypanosoma brucei PYK1 (P30615), PYK2 (P30616); Trypanosoma cruzi; Ustilago maydis UMAG_00157 (A0A0D1E735); Zapus hudsonius; Zymomonas mobilis ZMO0152 (Q5NR78)
   activators (+): 2,3-Bisphosphoglycerate; 2-(2-Cyanoethenyl)-3-(1-pyrrolyl)-4,6-dimethylthieno[2,3-b]pyridine; 2-Deoxy-D-glucose 6-phosphate; 2-Deoxy-D-ribose 5-phosphate; 2-Hydroxy-5-(pyrimidine-4-yl)-6-[4-(trifluoromethyl)phenyl]-3-pyridinecarbonitrile; 5-Phospho-alpha-D-ribose 1-diphosphate; 6-Phosphogluconate; AMP; Aspartate; Citrate; Co2+; D-Arabinose 5-phosphate; D-Erythrose 4-phosphate; D-Fructose 1,6-bisphosphate; D-Fructose 6-phosphate; D-Galactose 6-phosphate; D-Glucosamine 6-phosphate; D-Glucose 6-phosphate; D-Mannose 6-phosphate; D-Ribose 1,5-bisphosphate; D-Ribose 5-phosphate; D-Ribulose 5-phosphate; D-Sedoheptulose 1,7-bisphosphate; D-Sedoheptulose 7-phosphate; D-Tagatose 1,6-bisphosphate; D-Tagatose 6-phosphate; D-Xylulose 5-phosphate; FDP; Fructose 1,6-bisphosphate; Fructose 1-phosphate; Fructose 2,6-bisphosphate; Fructose 6-phosphate; Glucose 1,6-bisphosphate; Glucose 1-phosphate; Glucose 6-phosphate; Glyceraldehyde 3-phosphate; Glycerate 3-phosphate; Glycerone phosphate; L-Aspartate; Mg2+; Mn2+; Phosphate; Ribose 5-phosphate; Ribulose 1,5-bisphosphate; alpha-Glycerol phosphate
   inhibitors (-): (E)-3-Cyanophosphoenolpyruvate; (E)-Phosphoenol-2-ketobutyrate; (Z)-Phosphoenol-2-ketobutyrate; 1-Hydroxycyclopropane carboxylic acid; 2,3-Bisphosphoglycerate; 2-Oxoglutarate; 2-Phospho-D-glycerate; 2-Phosphoglycolate; 3'-Isopropyl-3,5-diiodo-L-thyronine; 3,3'5-Triiodothyropropionic acid; AMP; Alanine; Ba2+; Ca2+; Chloroquine; Citrate; CrATP; Cu2+; D-Phospholactate; Diphosphate; Fructose 1,6-bisphosphate; GTP; Glutamate; Glycerate 3-phosphate; Hycanthone; Isocitrate; L-Alanine; L-Glutamate; L-Phenylalanine; L-Phospholactate; L-Thyroxine; Malate; Maleate; Mg2+; NaCl; Ni2+; Oxalate; Phenethylbiguanide; Phenylalanine; Phosphate; Potassium sulfate; Quercetin; Rutin; Triiodothyronine; Tromethamine; Zn2+
   cofactors: Co2+; Fructose 1,6-bisphosphate; Glucose 6-phosphate; K+; Mg2+; Mn2+; NH4+
1250. Pyruvate + 2-Hydroxy-3-oxopropanoate <-> 2-Dehydro-3-deoxy-D-glucarate
1251. Pyruvate + dGTP <-> Phosphoenolpyruvate + dGDP
   pyruvate kinase (EC 2.7.1.40): Oryctolagus cuniculus PKM (P11974)
   cofactors: Mg2+
1252. Pyruvate + L-Phenylalanine <-> L-Alanine + Phenylpyruvate
   aromatic-amino-acid transaminase (EC 2.6.1.57): Bacillus brevis; Saccharomyces cerevisiae ARO9 (P38840)
   cofactors: Pyridoxal phosphate
1253. Pyruvate + Propanal <-> 4-Hydroxy-2-oxohexanoate
   4-hydroxy-2-oxovalerate aldolase (EC 4.1.3.39): Burkholderia xenovorans LB400 bphI (P51015), bphJ (Q79AF6)
   4-hydroxy-2-oxoheptanedioate aldolase (EC 4.1.2.52): Escherichia coli hpcH (Q47098)
   Aldehyde-lyases (EC 4.1.2): Escherichia coli hpcH (Q47098)
   4-hydroxy-2-oxohexanoate aldolase (EC 4.1.3.43): Burkholderia xenovorans bphI (P51015), TTHB247 (Q53WH9); Thermus thermophilus TTHB246 (Q53WI0), bphJ (Q79AF6)
   cofactors: Co2+; Mn2+
1254. D-Glyceraldehyde 3-phosphate + Pyruvate <-> CO2 + 1-Deoxy-D-xylulose 5-phosphate
   1-deoxy-D-xylulose-5-phosphate synthase (EC 2.2.1.7): Escherichia coli dxs (P77488)
   inhibitors (-): 3-Fluoropyruvate; D-Glyceraldehyde; Methylacetylphosphonate
   cofactors: Thiamine diphosphate
1255. Pyruvate + dATP <-> Phosphoenolpyruvate + dADP
   pyruvate kinase (EC 2.7.1.40): Oryctolagus cuniculus PKM (P11974)
   cofactors: Mg2+
1256. Pyruvate + Succinate semialdehyde <-> 2,4-Dihydroxyhept-2-enedioate
1257. Pyruvate + Phosphate + O2 <-> CO2 + Acetyl phosphate + H2O2
   pyruvate oxidase (EC 1.2.3.3): Lactobacillus plantarum pox5 (P37063)
   cofactors: FAD; Mg2+; Mn2+; Thiamine diphosphate
1258. Pyruvate + D-Methionine <-> L-Alanine + 4-Methylthio-2-oxobutanoate
1259. Pyruvate + GTP <-> Phosphoenolpyruvate + GDP
   pyruvate kinase (EC 2.7.1.40): Chlamydia trachomatis pyk (B0B7Q0); Corynebacterium glutamicum pyk (Q46078); Escherichia coli pykF (P0AD61); Lactococcus lactis subsp. lactis pyk (Q07637); Oryctolagus cuniculus PKM (P11974); Spinacia oleracea; Streptococcus mutans; Streptococcus sanguis; Synechococcus elongatus
   activators (+): Fructose 1,6-bisphosphate; Glucose 6-phosphate
   cofactors: K+; Mg2+
1260. Pyruvate + NAD+ + Coenzyme A <-> NADH + H+ + CO2 + Acetyl-CoA
   dihydrolipoyl dehydrogenase (EC 1.2.4.2 2.3.1.61 1.8.1.4): Azotobacter vinelandii P18925, sucA (P20707), sucB (P20708)
   dihydrolipoyl dehydrogenase (EC 1.2.4.1 2.3.1.12 1.8.1.4): Bos taurus DLD (F1N206); Corynebacterium glutamicum; Enterococcus faecalis lpdA (Q835M1), aceF (Q835M2), pdhB (Q835M3), pdhA (Q835M4); Escherichia coli aceF (P06959), lpdA (P0A9P0), aceE (P0AFG8); Homo sapiens; Lactococcus lactis subsp. lactis; Mycobacterium tuberculosis lpdC (P9WHH9), dlaT (P9WIS7), aceE (P9WIS9); Solanum tuberosum; Sus scrofa DLD (P09623), PDHA1 (P29804)
   pyruvate dehydrogenase (acetyl-transferring) (EC 1.2.4.1): Escherichia coli aceE (P0AFG8); Homo sapiens PDHA1 (P08559), PDHB (P11177); Mycobacterium bovis; Mycobacterium smegmatis; Mycobacterium tuberculosis; Pisum sativum P52902, P52904; Scheffersomyces stipitis; Solanum tuberosum P52903, P81419
   dihydrolipoyllysine-residue (2-methylpropanoyl)transferase (EC 1.2.4.4 2.3.1.168): Bos taurus BCKDHA (P11178), DBT (P11181), BCKDHB (P21839); Oryctolagus cuniculus
   dihydrolipoyl dehydrogenase (EC 1.2.4.4 2.3.1.168 1.8.1.4): Homo sapiens; Rattus norvegicus Bckdha (P11960), Bckdhb (P35738), Dld (Q6P6R2), Dbt (Q99PU6)
   inhibitors (-): 3-Methyl-2-oxopentanoate; Thiamine 2-thiazolone diphosphate; Thiamine 2-thiothiazolone diphosphate; alpha-Ketovaline
   cofactors: Ca2+; Mg2+; Thiamine diphosphate
1261. Pyruvate + D-Amino acid <-> D-Alanine + 2-Oxo acid
1262. Pyruvate + 4-Hydroxybenzoate <-> Chorismate
   chorismate lyase (EC 4.1.3.40): Escherichia coli ubiC (P26602)
   inhibitors (-): 3-(Carboxymethylaminomethyl)-4-hydroxybenzoate; 4-Hydroxybenzaldehyde; Vanillate
1263. Pyruvate + ATP + Phosphate <-> Phosphoenolpyruvate + Diphosphate + AMP
   pyruvate, phosphate dikinase (EC 2.7.9.1): Arabidopsis thaliana PPDK (O23404); Clostridium symbiosum ppdK (P22983); Entamoeba histolytica PPDK (P37213); Flaveria bidentis Q39735; Flaveria brownii PPDK (Q39734); Miscanthus x giganteus C4ppdk1 (Q7XJK1); Saccharum hybrid; Triticum aestivum Q7XYB5; Zea mays PPDK1 (P11155)
   activators (+): K+; Mg2+; NH4+
   cofactors: Mg2+; NH4+
1264. H2O + O2 + L-Noradrenaline <-> NH3 + H2O2 + 3,4-Dihydroxymandelaldehyde
1265. S-Adenosyl-L-methionine + L-Noradrenaline <-> S-Adenosyl-L-homocysteine + L-Adrenaline
1266. S-Adenosyl-L-methionine + L-Noradrenaline <-> S-Adenosyl-L-homocysteine + L-Normetanephrine
1267. H2O + 5,6-EET <-> 5,6-DHET
1268. H2O + 11,12-EET <-> 11,12-DHET
   soluble epoxide hydrolase (EC 3.3.2.10): Homo sapiens EPHX1 (P07099), EPHX2 (P34913), EPHX3 (Q9H6B9)
1269. H2O + 14,15-EET <-> 14,15-DHET
   soluble epoxide hydrolase (EC 3.3.2.10): Homo sapiens EPHX1 (P07099), EPHX2 (P34913), EPHX3 (Q9H6B9)
1270. 15-HPETE <-> 11H-14,15-EETA
1271. 15-HPETE <-> 15H-11,12-EETA
1272. H2O + 8,9-EET <-> 8,9-DHET
   soluble epoxide hydrolase (EC 3.3.2.10): Homo sapiens EPHX1 (P07099), EPHX2 (P34913), EPHX3 (Q9H6B9)
   inhibitors (-): 1-(1-Acetylpiperidin-4-yl)-3-(4-(trifluoromethoxy)phenyl)urea; 12-(3-Adamantan-1-yl-ureido)dodecanoic acid; N-Cyclohexyl-N'-dodecylurea
1273. 5-Hydroperoxy-6-trans-8,11,14-cis-eicosatetraenoate <-> H2O + Leukotriene A4
1274. 2-Maleylacetate <-> 3-Hydroxy-cis,cis-muconate
1275. UDP-N-acetyl-D-glucosamine <-> UDP-N-acetyl-D-galactosamine
   UDP-glucose 4-epimerase (EC 5.1.3.2): Hordeum vulgare UGE1 (Q58IJ6)
1276. H2O + UDP-N-acetyl-D-glucosamine <-> UDP + N-Acetyl-D-mannosamine
   UDP-N-acetylglucosamine 2-epimerase (EC 5.1.3.14): Escherichia coli wecB (P27828), wecB (Q8XAR8); Rattus norvegicus Gne (O35826)
   inhibitors (-): CMP-N-acetylneuraminate
1277. UDP-N-acetyl-D-glucosamine <-> UDP-N-acetyl-D-mannosamine
   UDP-N-acetylglucosamine 2-epimerase (EC 5.1.3.14): Escherichia coli wecB (P27828), wecB (Q8XAR8); Methanococcus maripaludis wecB (Q6LZC4); Neisseria meningitidis; Rattus norvegicus Gne (O35826)
   inhibitors (-): UDP
1278. UDP-N-acetyl-D-glucosamine + Chitin <-> UDP + Chitin
1279. 2 NAD+ + H2O + UDP-N-acetyl-D-glucosamine <-> 2 NADH + 2 H+ + UDP-N-acetyl-2-amino-2-deoxy-D-glucuronate
   UDP-N-acetylglucosamine 6-dehydrogenase (EC 1.1.1.136): Pseudomonas aeruginosa wbpA (P72132)
1280. D-Glyceraldehyde 3-phosphate + L-Arginine <-> Phosphate + L-N2-(2-Carboxyethyl)arginine
1281. H2O + L-Arginine + O2 <-> NH3 + H2O2 + 5-Guanidino-2-oxopentanoate
   L-amino-acid oxidase (EC 1.4.3.2): Agkistrodon rhodostoma; Bungarus fasciatus; Daboia russelii G8XQX1; Naja kaouthia P0C2D4; Ophiophagus hannah
   cofactors: FAD
1282. H+ + L-Arginine + NADPH + O2 <-> H2O + NADP+ + N-(omega)-Hydroxyarginine
1283. H2O + L-Arginine <-> L-Ornithine + Urea
   arginase (EC 3.5.3.1): Bacillus brevis rocF (Q7M0Z3); Bacillus caldovelox rocF (P53608); Bos taurus ARG1 (Q2KJ64), ARG2 (Q58DL1); Cavia porcellus; Clarias batrachus; Gallus gallus; Genypterus maculatus; Glycine max; Helicobacter pylori HP_1399 (O25949); Homo sapiens ARG1 (P05089), ARG2 (P78540); Macaca fascicularis; Meriones shawi; Mus musculus Arg1 (Q61176); Neurospora crassa aga-1 (P33280); Oryza sativa; Plasmodium falciparum ARG (Q8WPZ7); Rana hexadactyla; Rattus norvegicus Arg2 (O08701), Arg1 (P07824); Saccharomyces cerevisiae CAR1 (P00812); Squalus acanthias; Sus scrofa ARG1 (Q95JC8); Xenopus laevis arg1 (P30759)
   guanidinobutyrase (EC 3.5.3.7): Tinca tinca
   activators (+): Co2+; Mn2+; Ni2+; TGF-beta
   inhibitors (-): (2S)-2-Amino-5-(4,5-dihydro-1H-imidazol-2-ylamino)pentanoic acid; Acetyl hydroxamate; Adenine; Adenosine; Borate; Cytidine; Cytosine; D-Arginine; Diethyl pyrocarbonate; Ethylenediaminetetraacetic acid; Guanidium chloride; Isoleucine; L-Citrulline; L-Isoleucine; L-Leucine; L-Lysine; L-Norvaline; L-Ornithine; L-Proline; L-Valine; Leucine; Lysine; N(omega)-Allyl-L-arginine; N(omega)-Hydroxy-L-arginine; N(omega)-Methoxy-L-arginine; N(omega)-amino-L-Arginine; N(omega)-methyl-L-Arginine; N-(omega)-Hydroxyarginine; N2-Bromoacetyl-L-ornithine; NH4+; Phosphate; Urate; Valine; delta-Guanidinovaleric acid; trans-Cyclohexyl-L-arginine
   cofactors: Mn2+
1284. ATP + L-Arginine + beta-Alanine <-> Diphosphate + AMP + beta-Alanyl-L-arginine
1285. L-Arginine + 4-Aminobutanoate <-> L-Ornithine + 4-Guanidinobutanoate
1286. L-Arginine <-> D-Arginine
1287. H2O + L-Arginine <-> NH3 + L-Citrulline
   arginine deiminase (EC 3.5.3.6): Mycoplasma arginini arcA (P23793); Mycoplasma arthritidis arcA (Q9RND4); Mycoplasma hominis arcA (P41141); Pseudomonas aeruginosa arcA (P13981); Trichomonas vaginalis
   protein-arginine deiminase (EC 3.5.3.15): Porphyromonas gingivalis PG_1424 (Q9RQJ2)
   inhibitors (-): 1,1,2,2-Tetramethylguanidine; 1,1-Dimethylguanidine; 1,2-Dimethylguanidine; Agmatine; Aminoguanidine; Arcaine; Ethylguanidine; Formylguanidine; Guanidine; Homoarginine; L-alpha-Aminobutyrate; Lysine; Methylguanidine; Nitroguanidine; O-Methyl-isourea; Zn2+
   cofactors: FAD; Riboflavin-5-phosphate
1288. L-Arginine + Succinyl-CoA <-> Coenzyme A + N2-Succinyl-L-arginine
1289. L-Arginine + O2 <-> H2O + CO2 + 4-Guanidinobutanamide
1290. L-Arginine <-> CO2 + Agmatine
   arginine decarboxylase (EC 4.1.1.19): Avena sativa SPE1 (P22220); Chlamydophila pneumoniae aaxB (Q9Z6M7); Escherichia coli speA (P21170); Glycine max Q39827; Helicobacter pylori HP_0422 (O25176); Lathyrus sativus; Methanocaldococcus jannaschii pdaD (Q57764); Paramecium bursaria chlorella virus 1 A207R (Q84527); Persea americana Q8W2L5; Rattus norvegicus; Sulfolobus solfataricus SSO0536 (Q9UWU1); Trypanosoma brucei P07805; Vibrio vulnificus speA (Q8DA54)
   ornithine decarboxylase (EC 4.1.1.17): Leishmania donovani P27116; Mus musculus Odc1 (P00860); Trypanosoma brucei P07805
   inhibitors (-): 2-Nor-2-n-butylpyridoxal phosphate; 5-Deoxypyridoxal; Arcaine; Canavanine; Guanidine; Guanidinoacetate; K+; L-Argininic acid; L-Citrulline; L-Homoarginine; L-Lysine; L-Ornithine; L-alpha-Amino-beta-guanidopropionic acid; L-alpha-Amino-delta-guanidobutyric acid; L-alpha-Chloro-delta-guanidovaleric acid; Methylguanidine; N-Carbamoylputrescine; Na+; Putrescine; Pyridoxal; Spermidine; Spermine; Urea; alpha-Difluoromethylarginine
   cofactors: 2-Norpyridoxal phosphate; 6-Methylpyridoxal phosphate; Ca2+; Mg2+; Mn2+; Pyridoxal phosphate; omega-Methylpyridoxal phosphate
1291. Isopentenyl diphosphate <-> Dimethylallyl diphosphate
   isopentenyl-diphosphate Delta-isomerase (EC 5.3.3.2): Cinchona robusta; Escherichia coli idi (Q46822); Homo sapiens IDI1 (Q13907), IDI2 (Q9BXS1); Staphylococcus aureus fni (P58052); Streptomyces sp. fni (Q9KWG2); Sulfolobus shibatae fni (P61615)
   inhibitors (-): 5-deazaFMN
   cofactors: Mg2+; Mn2+; NADH; NADPH; Riboflavin-5-phosphate
1292. Dimethylallyl diphosphate + Isopentenyl diphosphate <-> Diphosphate + Geranyl diphosphate
   dimethylallyltranstransferase (EC 2.5.1.1): Abies grandis; Micrococcus luteus; Rattus norvegicus Fdps (P05369); Vitis vinifera
   (2E,6E)-farnesyl diphosphate synthase (EC 2.5.1.10): Artemisia tridentata subsp. spiciformis FDS-1 (Q7XYS9), FDS-2 (Q7XYT0); Escherichia coli ispA (P22939)
   geranylgeranyl diphosphate synthase (EC 2.5.1.29): Thermococcus kodakaraensis
   cofactors: Mg2+
1293. Isopentenyl diphosphate + trans,trans-Farnesyl diphosphate <-> Diphosphate + Geranylgeranyl diphosphate
   geranylgeranyl diphosphate synthase (EC 2.5.1.29): Geobacillus stearothermophilus Q08291; Homo sapiens GGPS1 (O95749); Saccharomyces cerevisiae BTS1 (Q12051); Thermococcus kodakaraensis
   inhibitors (-): BPH-364; BPH-608; BPH-628; BPH-629; BPH-675; BPH-676; Minodronate; Zoledronate
1294. Isopentenyl diphosphate + Geranyl diphosphate <-> Diphosphate + trans,trans-Farnesyl diphosphate
   dimethylallyltranstransferase (EC 2.5.1.1): Homo sapiens FDPS (P14324)
   (2E,6E)-farnesyl diphosphate synthase (EC 2.5.1.10): Abies grandis; Artemisia tridentata subsp. spiciformis FDS-1 (Q7XYS9), FDS-2 (Q7XYT0); Cucurbita sp.; Escherichia coli ispA (P22939); Geobacillus stearothermophilus Q08291; Rattus norvegicus Fdps (P05369); Saccharomyces cerevisiae BTS1 (Q12051)
   geranylgeranyl diphosphate synthase (EC 2.5.1.29): Thermococcus kodakaraensis
   activators (+): Mg2+; Mn2+
   cofactors: Mg2+
1295. H2O + E-Phenylitaconyl-CoA <-> (Hydroxymethylphenyl)succinyl-CoA
1296. D-Ribulose 5-phosphate + Formaldehyde <-> 3-Oxohexulose 6-phosphate
1297. D-Xylulose 5-phosphate + Formaldehyde <-> D-Glyceraldehyde 3-phosphate + Dihydroxyacetone
   transketolase (EC 2.2.1.1): Escherichia coli
1298. H2O + 2 Formaldehyde <-> Methanol + Formate
1299. D-Ribulose 5-phosphate + Formaldehyde <-> D-Arabino-6-hexulose 3-phosphate
   3-hexulose-6-phosphate synthase (EC 4.1.2.43): Methylococcus capsulatus MCA3043;MCA3049 (Q602L4)
   cofactors: Mg2+
1300. Formaldehyde + 5,6,7,8-Tetrahydromethanopterin <-> H2O + 5,10-Methylenetetrahydromethanopterin
   5,6,7,8-tetrahydromethanopterin hydro-lyase (EC 4.2.1.147): Methylobacterium extorquens fae (Q9FA38)
   activators (+): Mg2+
1301. NAD+ + H2O + Formaldehyde <-> NADH + H+ + Formate
   aldehyde dehydrogenase (NAD+) (EC 1.2.1.3): Equus caballus ALDH2 (P12762); Homo sapiens ALDH1A1 (P00352), ALDH2 (P05091), ALDH9A1 (P49189); Mesocricetus auratus ALDH2 (P81178); Mus musculus; Rattus norvegicus Aldh2 (P11884), Aldh1a1 (P51647)
   aminobutyraldehyde dehydrogenase (EC 1.2.1.19): Escherichia coli patD (P77674)
   aldehyde dehydrogenase [NAD(P)+] (EC 1.2.1.5): Saccharomyces cerevisiae
   inhibitors (-): 7-O-(2,3-Dihydroxypropyl)-daidzein; 7-O-2-(1,3-Dioxanyl)ethyl-daidzein; 7-O-4-Bromobutyl-daidzein; 7-O-4-Bromohexyl-daidzein; 7-O-Allyl-daidzein; 7-O-Ethyl-daidzein; 7-O-omega-Bromopropyl-daidzein; Daidzein-7-O-[omega-carboxydecyl] ether; Daidzin; Deczein; Diethyl maleate; Hepzein; Hexzein; Ononin; Phorone
1302. NADH + H+ + Acryloyl-CoA <-> NAD+ + Propanoyl-CoA
   acrylyl-CoA reductase (NADH) (EC 1.3.1.95): Clostridium propionicum
1303. H2O + Crotonoyl-CoA <-> 3-Hydroxybutanoyl-CoA
   3-hydroxyoctanoyl-[acyl-carrier-protein] dehydratase (EC 4.2.1.59): Homo sapiens FASN (P49327)
   enoyl-CoA hydratase (EC 4.2.1.17): Bos taurus ECHS1 (Q58DM8); Homo sapiens ECHS1 (P30084), CDYL (Q9Y232); Mycobacterium tuberculosis htdZ (P9WNP3)
   crotonobetainyl-CoA hydratase (EC 4.2.1.149): Escherichia coli caiD (P31551)
   short-chain-enoyl-CoA hydratase (EC 4.2.1.150): Clostridium acetobutylicum crt (P52046)
1304. H+ + NADPH + Crotonoyl-CoA <-> NADP+ + Butanoyl-CoA
   enoyl-[acyl-carrier-protein] reductase (NADPH, B-specific) (EC 1.3.1.10): Homo sapiens FASN (P49327)
   trans-2-enoyl-CoA reductase (NADPH) (EC 1.3.1.38): Rattus norvegicus
   trans-2-enoyl-CoA reductase (NAD+) (EC 1.3.1.44): Euglena gracilis TER (Q5EU90)
   enoyl-[acyl-carrier-protein] reductase (NADPH) (EC 1.3.1.104): Homo sapiens MECR (Q9BV79)
   inhibitors (-): trans-Hex-2-enoyl-CoA
1305. 16 ATP + 8 H+ + 16 H2O + 8 Reduced ferredoxin + Nitrogen <-> 16 ADP + 16 Phosphate + 2 NH3 + 8 Oxidized ferredoxin + Hydrogen
1306. Heme <-> Heme O
1307. ATP + 4-Amino-2-methyl-5-phosphomethylpyrimidine <-> ADP + 2-Methyl-4-amino-5-hydroxymethylpyrimidine diphosphate
1308. L-Malyl-CoA <-> Acetyl-CoA + Glyoxylate
   malyl-CoA lyase (EC 4.1.3.24): Haloarcula marismortui aceB (Q5V0X0), citE1 (Q5V463); Rhodobacter sphaeroides mcl1 (Q3J5L6)
   cofactors: Mg2+
1309. Fumarate + Acetoacetate <-> H2O + 4-Fumarylacetoacetate
1310. NADP+ + Coenzyme A + Glyoxylate <-> H+ + NADPH + Oxalyl-CoA
1311. L-Serine + Glyoxylate <-> Glycine + 3-Hydroxypyruvate
   serine---glyoxylate transaminase (EC 2.6.1.45): Arabidopsis thaliana AGT1 (Q56YA5); Hyphomicrobium methylovorum sgaA (O08374)
   cofactors: Pyridoxal phosphate
1312. H2O + O2 + Glyoxylate <-> H2O2 + Oxalate
   (S)-2-hydroxy-acid oxidase (EC 1.1.3.15): Homo sapiens; Oryza sativa
1313. 2 Glyoxylate <-> CO2 + 2-Hydroxy-3-oxopropanoate
   tartronate-semialdehyde synthase (EC 4.1.1.47): Escherichia coli gcl (P0AEP7)
   cofactors: FAD; Mg2+; Thiamine diphosphate
1314. L-Ascorbate + Antheraxanthin <-> H2O + L-Dehydroascorbate + Zeaxanthin
   violaxanthin de-epoxidase (EC 1.23.5.1): Mantoniella squamata; Spinacia oleracea VDE1 (Q9SM43); Triticum aestivum WVDE (Q9AU61)
   activators (+): 1,2-Diacyl-3-beta-D-galactosyl-sn-glycerol
1315. H2O + L-Dehydroascorbate <-> (4R,5S)-4,5,6-Trihydroxy-2,3-dioxohexanoate
1316. Neoxanthin <-> 9'-cis-Neoxanthin
1317. ATP + Coenzyme A + Ferulate <-> Diphosphate + AMP + Feruloyl-CoA
   4-coumarate---CoA ligase (EC 6.2.1.12): Arabidopsis thaliana 4CL1 (Q42524), 4CL4 (Q9LU36), 4CL2 (Q9S725), 4CL3 (Q9S777); Petroselinum crispum
1318. H+ + NADPH + O2 + Ferulate <-> H2O + NADP+ + 5-Hydroxyferulate
1319. S-Adenosyl-L-methionine + Caffeoyl-CoA <-> S-Adenosyl-L-homocysteine + Feruloyl-CoA
   tricin synthase (EC 2.1.1.175): Oryza sativa ROMT-17 (Q7F8T6), ROMT-15 (Q9XGP7)
   caffeoyl-CoA O-methyltransferase (EC 2.1.1.104): Triticum aestivum OMT2 (Q38J50)
1320. NAD+ + Estriol <-> NADH + H+ + 16alpha-Hydroxyestrone
1321. NADP+ + Estriol <-> H+ + NADPH + 16alpha-Hydroxyestrone
1322. H+ + NADPH + O2 + Estrone <-> H2O + NADP+ + 16alpha-Hydroxyestrone
   unspecific monooxygenase (EC 1.14.14.1): Homo sapiens CYP3A4 (P08684)
1323. 3'-Phosphoadenylyl sulfate + Estrone <-> Adenosine 3',5'-bisphosphate + Estrone 3-sulfate
   estrone sulfotransferase (EC 2.8.2.4): Cavia porcellus SULT1E1 (P49887); Homo sapiens SULT1E1 (P49888)
1324. D-Ribulose 5-phosphate <-> D-Xylulose 5-phosphate
   ribulose-phosphate 3-epimerase (EC 5.1.3.1): Escherichia coli alsE (P32719); Oryza sativa Os09g0505700 (Q9SE42); Solanum tuberosum Q43843; Spinacia oleracea RPE (Q43157); Streptococcus pyogenes rpe (Q9A1H8)
   cofactors: Co2+; Mn2+; Zn2+
1325. ATP + D-Ribulose 5-phosphate <-> ADP + D-Ribulose 1,5-bisphosphate
   phosphoribulokinase (EC 2.7.1.19): Spinacia oleracea P07591, P09559, P09856
   activators (+): 1,4-Dithiothreitol; Thioredoxin f; Thioredoxin m
   cofactors: Mg2+
1326. D-Ribulose 5-phosphate <-> Formate + 3,4-Dihydroxy-2-butanone 4-phosphate
   3,4-dihydroxy-2-butanone-4-phosphate synthase (EC 4.1.99.12): Candida albicans RIB3 (Q5A3V6); Methanocaldococcus jannaschii ribB (Q60364)
1327. H2O + Geranyl diphosphate <-> Diphosphate + Geraniol
   geranyl diphosphate diphosphatase (EC 3.1.7.11): Ocimum basilicum GES (Q6USK1)
   cofactors: Mn2+
1328. H2O + Geranyl diphosphate <-> Diphosphate + Sabinene hydrate
1329. Geranyl diphosphate <-> Diphosphate + (-)-Limonene
   (4S)-limonene synthase (EC 4.2.3.16): Mentha spicata Q40322
   cofactors: Mg2+
1330. Geranyl diphosphate <-> Diphosphate + (-)-alpha-Pinene
1331. Geranyl diphosphate <-> Diphosphate + (+)-Limonene
   (R)-limonene synthase (EC 4.2.3.20): Citrus sinensis A0A1C9J6A7
   inhibitors (-): 2-Fluorogeranyl diphosphate; 2-Fluoroneryl diphosphate
   cofactors: Mg2+; Mn2+
1332. Geranyl diphosphate <-> (-)-alpha-Terpineol
1333. O2 + 4-Methylcatechol <-> 2-Hydroxy-5-methyl-cis,cis-muconic semialdehyde
1334. S-Adenosyl-L-methionine + Magnesium protoporphyrin <-> S-Adenosyl-L-homocysteine + Magnesium protoporphyrin monomethyl ester
   magnesium protoporphyrin IX methyltransferase (EC 2.1.1.11): Synechocystis sp. chlM (Q55467)
1335. Prostaglandin E2 <-> H2O + Prostaglandin A2
1336. ITP + D-Tagatose 6-phosphate <-> IDP + D-Tagatose 1,6-bisphosphate
1337. H2O + ITP <-> Phosphate + IDP
   In phosphorous-containing anhydrides (EC 3.6.1): Escherichia coli rsgA (P39286)
   adenosinetriphosphatase (EC 3.6.1.3): Salmo salar
   cofactors: Mg2+
1338. H2O + ITP <-> Diphosphate + IMP
   nucleoside-triphosphate diphosphatase (EC 3.6.1.9): Homo sapiens ITPA (Q9BY32); Methanocaldococcus jannaschii MJ0226 (Q57679)
1339. ITP + Uridine <-> IDP + UMP
1340. ITP + Cytidine <-> CMP + IDP
1341. NAD+ + H2O + p-Cumic aldehyde <-> NADH + H+ + p-Cumate
1342. AMP + Oxidized glutathione + Sulfite <-> Adenylylsulfate + 2 Reduced glutathione
   adenylyl-sulfate reductase (glutathione) (EC 1.8.4.9): Lemna minor lapr (Q9SCA0)
   inhibitors (-): AMP
1343. Coenzyme A + Oxidized glutathione <-> Reduced glutathione + CoA-glutathione
1344. O2 + 3,4-Dihydroxybenzoate <-> 3-Carboxy-cis,cis-muconate
1345. O2 + 3,4-Dihydroxybenzoate <-> 4-Carboxy-2-hydroxymuconate semialdehyde
1346. H+ + NADPH + O2 + 3,4-Dihydroxybenzoate <-> H2O + NADP+ + CO2 + Benzene-1,2,4-triol
1347. 3-Dehydroquinate <-> H2O + 3-Dehydroshikimate
   3-dehydroquinate dehydratase (EC 4.2.1.10): Aspergillus nidulans aromA (P07547); Escherichia coli aroD (P05194); Neurospora crassa aro-1 (Q8X071); Salmonella typhi aroD (P24670); Streptomyces coelicolor aroQ (P15474)
   inhibitors (-): Acetate; Cl-; D-Tartrate; Succinate
1348. 3 H2O + 6 Oxidized ferredoxin + Hydrogen sulfide <-> 6 Reduced ferredoxin + Sulfite
   sulfite reductase (ferredoxin) (EC 1.8.7.1): Zea mays SIR (O23813), FDX3 (P27788)
1349. 3 H2O + 3 NADP+ + Hydrogen sulfide <-> H+ + 3 NADPH + Sulfite
1350. Hydrogen sulfide + O-Acetyl-L-serine <-> L-Cysteine + Acetate
   cysteine synthase (EC 2.5.1.47): Aeropyrum pernix cysO (Q9YBL2); Arabidopsis thaliana DES1 (F4K5T2); Bacillus subtilis mccA (O05393), cysK (P37887); Caenorhabditis elegans cysl-3 (O01592), cysl-2 (O45679), cysl-1 (Q93244); Escherichia coli cysK (P0ABK5), cysK (P0ABK6), cysM (P16703); Leucaena leucocephala Cy-OAS-TL (W5S3I4); Salmonella typhimurium cysK (P0A1E3), cysM (P29848); Schizosaccharomyces pombe cys11 (O59701); Spinacia oleracea CYSK (P32260), Q00834, CYSC (Q43153); Thermus thermophilus TTHA0347 (Q5SLE6)
   inhibitors (-): Thiocyanate
   cofactors: Pyridoxal phosphate; Pyrodoxal 5'-phosphate
1351. H2O + 2-Hydroxyhepta-2,4-dienedioate <-> 2,4-Dihydroxyhept-2-enedioate
1352. H2O + N1-(5-Phospho-alpha-D-ribosyl)-5,6-dimethylbenzimidazole <-> Phosphate + alpha-Ribazole
1353. H2O + NADP+ + Nicotinate <-> H+ + NADPH + 6-Hydroxynicotinate
1354. H+ + NADPH + D-Ribulose <-> NADP+ + D-Arabitol
   D-arabinitol dehydrogenase (NADP+) (EC 1.1.1.287): Uromyces fabae ARD1 (Q4R0J7)
1355. ATP + D-Ribulose <-> ADP + D-Ribulose 5-phosphate
1356. ATP + D-Glucuronate <-> ADP + D-Glucuronate 1-phosphate
   glucuronokinase (EC 2.7.1.43): Arabidopsis thaliana GLCAK1 (Q93ZC9)
   cofactors: Mg2+
1357. ATP + D-Glucuronate <-> ADP + 1-Phospho-alpha-D-glucuronate
1358. D-Glucuronate <-> D-Fructuronate
1359. 7,8-Didehydro-4,5-epoxy-3-methoxy-17-methoxy-(5_)-morphinan-6-one <-> Neopinone
1360. CTP + N-Trimethyl-2-aminoethylphosphonate <-> Diphosphate + CMP-N-trimethyl-2-aminoethylphosphonate
1361. (3S)-Citryl-CoA <-> Acetyl-CoA + Oxaloacetate
1362. cis-Aconitate <-> CO2 + Itaconate
1363. NAD+ + Isocitrate <-> NADH + H+ + CO2 + 2-Oxoglutarate
   isocitrate dehydrogenase (NAD+) (EC 1.1.1.41): Acetobacter peroxydans; Acrididae; Bifidobacterium longum; Bos taurus IDH3B (O77784), IDH3A (P41563), IDH3G (Q58CP0); Brassica napus; Columba sp.; Escherichia coli; Homo sapiens IDH3B (O43837), IDH3A (P50213), IDH3G (P51553); Hydrogenobacter thermophilus; Lucilia sericata; Oncorhynchus mykiss; Phycomyces blakesleeanus; Pisum sativum; Rattus norvegicus Idh3g (P41565), Idh3B (Q68FX0), Idh3a (Q99NA5); Rhodomicrobium vannielii Rvan_1989 (E3I1D3); Solanum tuberosum; Streptococcus suis; Sus scrofa IDH3G (P41566), IDH3A (P56471), IDH3B (P56472); Teladorsagia circumcincta; Xenopus laevis
   isocitrate dehydrogenase (NADP+) (EC 1.1.1.42): Acidithiobacillus thiooxidans; Escherichia coli icd (P08200); Streptomyces lividans; Sulfolobus solfataricus; Thermus thermophilus
   homoisocitrate dehydrogenase (EC 1.1.1.87): Thermus thermophilus
   activators (+): 2',3'-dideoxy-ADP; 2'-O-methyl-ADP; 2-NH2-ADP; 3',5'-Cyclic AMP; 3'-deoxy-ADP; 7-Deazaadenosine 5'-diphosphate; ADP; ADP-alpha-S; ADP-amide; ADP-beta-S; AMP; AMP-PNP; ATP; Ca2+; Citrate; D-ara-ADP; Tricarballylate; dADP
   inhibitors (-): ATP; Adenylyl imidodiphosphate; Formycin 5'-diphosphate; NADH; NADPH; Oxaloacetate; Sulfate; alpha-ADP
   cofactors: Cd2+; Mg2+; Mn2+; Na+
1364. NADP+ + Isocitrate <-> H+ + NADPH + Oxalosuccinate
   isocitrate dehydrogenase (NADP+) (EC 1.1.1.42): Escherichia coli icd (P08200); Mycobacterium bovis icd (P65098); Mycobacterium smegmatis; Mycobacterium tuberculosis icd-1 (P9WKL1)
   cofactors: Mg2+
1365. Isocitrate <-> H2O + cis-Aconitate
   aconitate hydratase (EC 4.2.1.3): Bacillus cereus; Escherichia coli acnA (P25516), acnB (P36683); Mycobacterium bovis; Mycobacterium smegmatis acnA (A0QX20); Mycobacterium tuberculosis; Trypanosoma brucei brucei ACO (Q9NJQ8)
   cofactors: [4Fe-4S] cluster
1366. Isocitrate <-> Glyoxylate + Succinate
   isocitrate lyase (EC 4.1.3.1): Acinetobacter calcoaceticus aceA (P28467); Escherichia coli; Saccharomyces cerevisiae ICL1 (P28240); Zea mays
   cofactors: Mg2+
1367. NADP+ + Isocitrate <-> H+ + NADPH + CO2 + 2-Oxoglutarate
   isocitrate dehydrogenase (NADP+) (EC 1.1.1.42): Acidithiobacillus thiooxidans; Archaeoglobus fulgidus icd (O29610), icd (P08200); Bacillus subtilis icd (P39126); Bifidobacterium longum; Bos taurus IDH1 (Q9XSG3); Escherichia coli icd (O29610), icd (P08200); Halobacterium volcanii icd (D4GU92); Homo sapiens IDH1 (O75874), IDH2 (P48735); Mycobacterium tuberculosis; Oryctolagus cuniculus IDH1 (G1SI20); Pisum sativum Q6R6M7; Plasmodium falciparum PF3D7_1345700 (Q8I6T2); Rattus norvegicus Idh2 (P56574); Rattus rattus Idh1 (P41562), Idh2 (P56574); Rhodomicrobium vannielii Rvan_1989 (E3I1D3); Saccharomyces cerevisiae IDP1 (P21954), IDP2 (P41939); Streptococcus suis; Streptomyces lividans; Sulfolobus solfataricus; Sus scrofa IDH2 (P33198); Teladorsagia circumcincta; Yarrowia lipolytica YALI0_F04095g (Q6C2Y4); Zea mays
   activators (+): Fab ID7; L-Aspartate; L-Glutamate; L-Glutamine; Magnesium chloride; Mg2+; Mn2+
   inhibitors (-): ATP; Adenosine 2',5'-bisphosphate; Ca2+; Citrate; Fab ID7; Fumarate; L-Glutamine; NAD+; NADH; Oxaloacetate; Reduced glutathione; Succinate; Tricarballylate; cis-Aconitate; trans-Aconitate
   cofactors: Cd2+; Co2+; Mg2+; Mn2+; Zn2+
1368. H2O + 2-Oxo-2,3-dihydrofuran-5-acetate <-> 3-Oxoadipate
1369. Lycopene <-> gamma-Carotene
1370. H2O + Lycopene <-> 1-Hydroxylycopene
   carotenoid 1,2-hydratase (EC 4.2.1.131): Rhodobacter capsulatus crtC (P17058); Rubrivivax gelatinosus
1371. O2 + 4,4'-Dihydroxy-alpha-methylstilbene <-> 4-Hydroxybenzaldehyde + 4'-Hydroxyacetophenone
1372. 2-Deoxy-5-keto-D-gluconic acid 6-phosphate <-> Glycerone phosphate + 3-Oxopropanoate
1373. NADP+ + Prephenate <-> H+ + NADPH + CO2 + 3-(4-Hydroxyphenyl)pyruvate
   prephenate dehydrogenase (NADP+) (EC 1.3.1.13): Vigna radiata
   arogenate dehydrogenase (NADP+) (EC 1.3.1.78): Arabidopsis thaliana TYRAAT2 (Q9LMR3)
   inhibitors (-): p-Hydroxymercuribenzoate
1374. NAD+ + Prephenate <-> NADH + H+ + CO2 + 3-(4-Hydroxyphenyl)pyruvate
   prephenate dehydrogenase (EC 1.3.1.12): Escherichia coli; Pseudomonas aeruginosa
   inhibitors (-): L-Tyrosine
1375. Prephenate <-> H2O + CO2 + Phenylpyruvate
   prephenate dehydratase (EC 4.2.1.51): Amycolatopsis methanolica pheA (Q44104); Arabidopsis thaliana ADT6 (Q9SGD6); Corynebacterium glutamicum pheA (P10341); Escherichia coli pheA (P0A9J8); Methanocaldococcus jannaschii pheA (Q58054); Mycobacterium tuberculosis pheA (P9WIC3); Pseudomonas aeruginosa pheC (Q01269), pheA (Q9HZ67)
   arogenate dehydratase (EC 4.2.1.91): Pantoea agglomerans
   activators (+): Tyrosine
   inhibitors (-): L-Arogenate; L-Phenylalanine; Phenylalanine
1376. L-Aspartate <-> NH3 + Fumarate
   aspartate ammonia-lyase (EC 4.3.1.1): Escherichia coli aspA (P0AC38)
   cofactors: Mg2+
1377. L-Aspartate <-> L-Alanine + CO2
   cystathionine gamma-lyase (EC 4.4.1.1): Treponema denticola
1378. L-Aspartate <-> D-Aspartate
   aspartate racemase (EC 5.1.1.13): Bifidobacterium bifidum mar (Q5NU23); Enterococcus hirae; Pyrococcus horikoshii PH0670 (O58403)
   inhibitors (-): Citrate
1379. L-Aspartate <-> CO2 + beta-Alanine
   aspartate 1-decarboxylase (EC 4.1.1.11): Escherichia coli panD (P0A790), panD (P0C7I4); Homo sapiens GADL1 (Q6ZQY3)
   inhibitors (-): 3-Hydroxyaspartic acid; D-Serine; L-Cysteate; L-Glutamate; L-Serine; Oxaloacetate; Succinate
   cofactors: Pyridoxal phosphate; Pyruvate
1380. ATP + L-Aspartate <-> ADP + 4-Phospho-L-aspartate
   aspartate kinase (EC 2.7.2.4): Arabidopsis thaliana AK2 (O23653), AKHSDH2 (O81852), AK1 (Q9LYU8), AK3 (Q9S702), AKHSDH1 (Q9SA18); Daucus carota P37142; Escherichia coli thrA (P00561), lysC (P08660); Pseudomonas stutzeri ask (A4VFY3), lysC (A4VJB4); Saccharomyces cerevisiae HOM3 (P10869); Streptococcus mutans; Thermus thermophilus ask (P61489)
   activators (+): Alanine; Cysteine; Isoleucine; Leucine; Serine; Valine
   inhibitors (-): KCl; L-Lysine; L-Threonine; Leucine; Lysine; NaCl; S-Adenosyl-L-methionine; Threonine
1381. ATP + L-Aspartate + L-Citrulline <-> Diphosphate + AMP + N(omega)-(L-Arginino)succinate
   argininosuccinate synthase (EC 6.3.4.5): Bos taurus ASS1 (P14568); Homo sapiens ASS1 (P00966); Rattus norvegicus; Sus scrofa
   inhibitors (-): ADP
1382. ATP + L-Aspartate + NH3 <-> L-Asparagine + Diphosphate + AMP
1383. L-Aspartate + GTP + IMP <-> Phosphate + GDP + N6-(1,2-Dicarboxyethyl)-AMP
   adenylosuccinate synthase (EC 6.3.4.4): Escherichia coli purA (P0A7D4); Schizosaccharomyces pombe ade2 (Q02787); Zea mays PURA (O24578)
   inhibitors (-): 5'-Phosphohydantocidin; AMP; GMP
   cofactors: Mg2+
1384. L-Aspartate + NADP+ <-> H+ + NADPH + Iminoaspartate
1385. H2O + L-Aspartate + O2 <-> NH3 + H2O2 + Oxaloacetate
   L-amino-acid oxidase (EC 1.4.3.2): Bungarus fasciatus A8QL52
   D-amino-acid oxidase (EC 1.4.3.3): Sus scrofa
   D-aspartate oxidase (EC 1.4.3.1): Homo sapiens DDO (Q99489)
   cofactors: FAD
1386. ATP + L-Aspartate + 1-(5-Phospho-D-ribosyl)-5-amino-4-imidazolecarboxylate <-> ADP + Phosphate + 1-(5'-Phosphoribosyl)-5-amino-4-(N-succinocarboxamide)-imidazole
1387. NAD+ + L-Aspartate <-> NADH + H+ + Iminoaspartate
1388. L-Aspartate + O2 <-> H2O2 + Iminoaspartate
1389. H2O + L-Phenylalanine + O2 <-> NH3 + H2O2 + Phenylpyruvate
   L-amino-acid oxidase (EC 1.4.3.2): Agkistrodon rhodostoma; Bungarus fasciatus; Daboia russelii G8XQX1, P0DI90, P86535; Naja kaouthia P0C2D4; Naja oxiana P0DI91; Ophiophagus hannah; Vipera berus berus P0C2D7
   inhibitors (-): Anthranilate; N-Acetyl-L-tryptophanamide; N-Acetyltryptophan
   cofactors: FAD
1390. L-Phenylalanine + O2 <-> H2O + CO2 + 2-Phenylacetamide
   tryptophan 2-monooxygenase (EC 1.13.12.3): Pseudomonas savastanoi iaaM (P06617)
1391. L-Phenylalanine <-> CO2 + 2-Phenylethylamine
   aromatic-L-amino-acid decarboxylase (EC 4.1.1.28): Bacillus atrophaeus I0DFJ0
   cofactors: Pyridoxal phosphate
1392. L-Phenylalanine <-> NH3 + trans-Cinnamate
   phenylalanine ammonia-lyase (EC 4.3.1.24): Anabaena variabilis; Arabidopsis thaliana PAL1 (P35510), PAL2 (P45724), PAL3 (P45725), PAL4 (Q9SS45); Bambusa oldhamii PAL2 (C0LL35), PAL1 (Q6ST23); Brassica juncea; Fagopyrum esculentum; Glycine max PAL1 (P27991); Gossypium hirsutum G8FRB7; Ipomoea batatas; Nicotiana tabacum LOC107769293 (C6ZIA5), TPA1 (P25872), PALA (P35513), P45733; Nostoc punctiforme Npun_R2068 (B2J528); Petroselinum crispum PAL1 (P24481), PAL3 (P45729); Rhodobacter sphaeroides hutH (Q3IWB0); Rhodotorula glutinis PAL (Q2VMT1); Sinapis alba; Solanum lycopersicum; Solanum tuberosum; Zea mays PAL1 (Q8VXG7)
   phenylalanine/tyrosine ammonia-lyase (EC 4.3.1.25): Zea mays PAL1 (Q8VXG7)
   tyrosine ammonia-lyase (EC 4.3.1.23): Rhodobacter capsulatus; Rhodobacter sphaeroides hutH (Q3IWB0)
   inhibitors (-): (R)-(+)-1-Amino-3',4'-dichlorobenzylphosphonic acid; (R)-1-Amino-2-(4-fluorophenyl)ethylphosphonic acid; 1-Amino-(4-methylnaphthalen-1-yl)methylphosphonic acid; 1-Amino-(naphthalen-2-yl)methylphosphonic acid; 1-Amino-2'-methylbenzylphosphonic acid; 1-Amino-3',4'-dimethylbenzylphosphonic acid; 1-Amino-3'-bromobenzylphosphonic acid; 1-Amino-3'-chlorobenzylphosphonic acid; 1-Amino-3'-nitro-4'-methylbenzylphosphonic acid; 1-Amino-3-phenylpropylphosphonic acid; 1-Amino-4'-ethylbenzylphosphonic acid; 1-Amino-4'-fluorobenzylphosphonic acid; 1-Amino-4-chloro-3-nitrobenzylphosphonic acid; 1-Methyl-2-aminoindane-2-phosphonic acid; 1-Naphthylglycine; 2-Amino-4'-fluorophenylacetic acid; 2-Amino-4-bromoindane-2-phosphonic acid; 2-Amino-4-hydroxyindane-2-phosphonic acid; 2-Aminoindan-2-carboxylic acid; 2-Aminoindane-2-phosphonic acid; 2-Aminomethyl-3-phenyl-propanoic acid; 2-Aminooxyacetic acid; 2-Hydroxycinnamate; 2-Mercaptoethanol; 3-Hydroxycinnamate; 3-Phenylpropiolic acid; 4-Coumarate; Benzoate; Caffeate; Cinnamic acid; Coumarilic acid; D-2-Aminooxy-3-phenylpropanoic acid; D-Phenylalanine; DL-2-Hydroxyphenylalanine; DL-beta-Phenylserine; Glycine; L-2-Aminooxy-3-phenylpropanoic acid; L-Phenyllactate; NH4+; O-Methyl hydroxylamine; Phenylpropanoate; alpha-Methyl-m-tyrosine; trans-trans-Sorbic acid